# TACR3
Type: protein
Organism: Homo sapiens
Identifier: P29371
Protein name: Neuromedin-K receptor

Targets:
1. TACR3 up-regulates the activity of GNA12 by binding. PMID 31160049
2. TACR3 up-regulates the activity of GNA13 by binding. PMID 31160049, PMID 37742189
3. TACR3 up-regulates the activity of GNA14 by binding. PMID 31160049
4. TACR3 up-regulates the activity of GNA15 by binding. PMID 37742189
5. TACR3 up-regulates the activity of GNAI1 by binding. PMID 31160049
6. TACR3 up-regulates the activity of GNAI3 by binding. PMID 31160049
7. TACR3 up-regulates the activity of GNAL by binding. PMID 31160049
8. TACR3 up-regulates the activity of GNAO1 by binding. PMID 37742189
9. TACR3 up-regulates the activity of GNAQ by binding. PMID 31160049, PMID 37742189
10. TACR3 up-regulates the activity of GNAS by binding. PMID 31160049